Peptidase T (gene PEPT, UniProt Q8DYT4, HMDBP14572); also called Aminotripeptidase, Tripeptide aminopeptidase, Tripeptidase

Organism: Streptococcus agalactiae 2603V/R
EC: 3.4.11.4
Specific function: Cleaves the N-terminal amino acid of tripeptides.
Domains: Peptidase_M20 (PF01546), M20_dimer (PF07687)

Associated metabolites
Tripeptide

Gene Ontology
Biological process: peptide catabolic process
Cellular component: cytoplasm
Molecular function: zinc ion binding; metallopeptidase activity; tripeptide aminopeptidase activity

References
PMID 12200547